Type: protein
Organism: Homo sapiens

Curated causal relations that act on it:
SLBP (Histone RNA hairpin-binding protein) increases the expression of [this protein] by translation regulation.
  Evidence (PMID 19155325; Homo sapiens, U2-OS cell): Synthesis of mature histone mRNA requires only a single processing reaction: an endonucleolytic cleavage between a conserved stem-loop and a purine-rich downstream element to form the 3' end. The stem-loop binding protein (SLBP) is required for processing, and following processing, histone mRNA is transported to the cytoplasm, where SLBP participates in translation of the histone mRNA We used radiolabeled probes generated by PCR targeting the open reading frame (ORF) to detect histones H2A, H2B, H3, H4, and H1 and used 7SK snRNA as a loading control (Fig. 2A). The abundance of histone H2A, H2B, H3, and H4 mRNAs is reduced to 37% to 70% of control levels in the SLBP knockdown cells when compared to the C2 control.

MSL acetyltransferase (complex: MSL1, MSL3, KAT8, MSL2) down-regulates the activity of [this protein] by monoubiquitination at Lys35 (KKRKRSRkESYSIYV).
  Evidence (PMID 21726816; Homo sapiens): MSL1/2 ubiquitylates histone H2B on K 34. Importantly, only mono-ubiquitylation of H2B by MSL1/2 was detected in cells (data not shown), suggesting that MSL1/2, like RNF20/RNF40, was mainly a mono-ubiquitylase under physiological conditions.the MOF-MSL complex functions to promote both H4 K16ac and H2B K34ub. H2B K34ub, in turn, promotes H2B K120ub, H3 K4me3 and K79me2 to facilitate transcription elongation.

Regulated entity: H2BC17
Identifier: P23527
Protein name: Histone H2B type 1-O